One subsystem of Ankrah2021 - Genome scale metabolic model of Drosophila gut microbe Acetobacter pomorum (BioModels MODEL2002040003), a genome-scale metabolic model of Acetobacter pomorum: 4 reactions and 4 genes.

1. Glutamyl-tRNA synthetase, EC 6.1.1.17
   ATP + L-Glutamate + tRNA (Glu) → AMP + L-Glutamyl-tRNA(Glu) + Diphosphate  (cytoplasm)
   Genes: ApDm4_2555

2. Protoporphyrinogen oxidase (anaerobic), EC 1.3.3.4
   3 Fumarate + Protoporphyrinogen IX → Protoporphyrin + 3 Succinate  (cytoplasm)

3. Ferrochelatase, EC 4.99.1.1
   Fe2+ + Protoporphyrin → 2 H+ + Protoheme  (cytoplasm)
   Genes: ApDm4_1000

4. Heme O synthase, EC 2.5.1.-
   Farnesyl diphosphate + H2O + Protoheme → Heme O + Diphosphate  (cytoplasm)
   Genes: ApDm4_1601 and ApDm4_1600

Genes: ApDm4_2555, ApDm4_1000, ApDm4_1601, ApDm4_1600

Subsystem: Heme Biosynthesis